OR8D4 (olfactory receptor, family 8, subfamily D, member 4)
Signalling relations curated in SPIKE. Organism: Homo sapiens.

Member of: Olfactory receptors-F8 (family)